# Zur regulon

Organism: Janibacter sp. HTCC2649
Source: RegPrecise 3
Regulator type: Transcription factor
Regulation mode: repressor
Size: 4 genes in 1 operons
Method: comparative genomics reconstruction; positions are relative to the first gene's start codon

Regulated operons:
Operon znuA-znuC-znuB-zur
  Sites: AGTTGACAATCATTCTCAACT at -39 (score 5.1); AGTTGAGAATGATTGTCATGA at -17 (score 5.1)
  znuA (JNB_04825): Zinc ABC transporter, periplasmic-binding protein ZnuA
  znuC (JNB_04830): Zinc ABC transporter, ATP-binding protein ZnuC
  znuB (JNB_04835): Zinc ABC transporter, inner membrane permease protein ZnuB
  zur (JNB_04840): Zinc uptake regulation protein Zur

Biological process: Zinc homeostasis
Effector: Zinc ion, (Zn2+)
Regulator family: FUR
Regulator locus tag: JNB_04840
Regulog: Zur - Actinobacteria
